Possible Mus musculus genes, matched automatically to the figure's text: Icosl, Icos, Nlrp3

Caption: Schematic representation on the role of ICOS-ICOSL axis in the pathogenesis of sepsis. Septic insult results in an imbalance in the ICOS-ICOSL axis, leading to bidirectional harmful effects, where, on the one hand, the triggering of ICOS can induce immunosuppression, while, on the other hand, the signaling pathway downstream of the ICOSL protein leads to overactivation of FAK-p38-NLRP3 axis, promoting the transcription of pro-inflammatory genes, as well as the cleavage of pro IL-1β into IL-1β and subsequent production of pro-inflammatory cytokines. Leukocyte recruitment is also stimulated by the release of cytokines. Systemic hyperinflammation (cytokine storm), along with polymorphonuclear cell recruitment, contributes to the onset of multiple organ failure. Treatment with ICOS-Fc can attenuate sepsis-induced hyperinflammation and therefore MOF to improve clinical outcomes.
Paper: ICOS-Fc as innovative immunomodulatory approach to counteract inflammation and organ injury in sepsis. Gustavo Ferreira Alves, et al. Front Immunol. 2022;13:992614. PMC9479331, F7
Pathway figure: ICOS-Fc as innovative immunomodulatory approach to counteract inflammation and organ injury in sepsis
